KCS12, 3-ketoacyl-CoA synthase 12 (Arabidopsis thaliana)
========================================================

Lipid-related gene in the LIPID MAPS Proteome Database (LMP009694). Gene ID 817412. UniProt Q9SIB2.

Synonyms: 3-ketoacyl-CoA synthase 12; KCS12; T8O18.8; T8O18_8
Alternate names: 3-ketoacyl-CoA synthase 12
EC Number: 2.3.1.199
Summary: Encodes KCS12, a member of the 3-ketoacyl-CoA synthase family involved in the biosynthesis of VLCFA (very long chain fatty acids).
Catalytic Activity: A very-long-chain acyl-CoA + malonyl-CoA = CoA + a very-long-chain 3-oxoacyl-CoA + CO(2).
Induction: Repressed by herbicides such as flufenacet and benfuresate. {ECO:0000269 PubMed:12916765}.
Pathway: Lipid metabolism; fatty acid biosynthesis.
Similarity: Belongs to the chalcone/stilbene synthases family. {ECO:0000305}.
Similarity: Contains 1 FAE (fatty acid elongase) domain. {ECO:0000305}.
BioCyc pathways: very long chain fatty acid biosynthesis I
GO function: transferase activity, transferring acyl groups other than amino-acyl groups (IEA)
GO process: fatty acid biosynthetic process (IEA)
GO component: endoplasmic reticulum (IDA); membrane (IEA)
Domains: 3-Oxoacyl-[acyl-carrier-protein (ACP)] synthase III C-terminal; FAE1/Type III polyketide synthase-like protein; Thiolase-like; Thiolase-like, subgroup; Very-long-chain 3-ketoacyl-CoA synthase